Schematic diagram of the main related metabolic pathways related to immunoregulation of PG
Integrated Metabolomics and Network Pharmacology Study on Immunoregulation Mechanisms of Panax ginseng through Macrophages. Junjie Hao, et al. Evid Based Complement Alternat Med. 2019;2019:3630260. PMC6614982, F7

Schematic diagram of the main related metabolic pathways related to immunoregulation of PG. PC: PC (18:3(9Z,12Z,15Z)/15:0), PE:PE (18:0/16:1(9Z)), and PS:PS (18:0/20:4(8Z,11Z,14Z,17Z)). The red and light blue words indicate metabolites significantly increased and reduced, respectively, in the PG-treated group compared with the control group. The yellow boxes indicate metabolites that are affected by PG using network pharmacology analysis. The solid lines indicate that one metabolite produces another metabolite in less than two steps in KEGG metabolism pathway maps.
